Pathway: glycolysis
Organism: Propionibacterium freudenreichii subsp. shermanii (strain ATCC 9614 / DSM 4902 / CIP 103027 / NCIMB 8099 / CIRM-BIA1)

Class: Carbohydrate degradation

Sub-pathway: D-glyceraldehyde 3-phosphate and glycerone phosphate from D-glucose
Step 3 of 4: ATP-dependent 6-phosphofructokinase, gene pfkA (PFREUD_08290), UniProt D7GCU5, EC 2.7.1.11
  beta-D-fructose 6-phosphate + ATP = beta-D-fructose 1,6-bisphosphate + ADP + H(+) [RHEA:16109]
  Cofactors: Mg(2+)
  Location: Cytoplasm
  Function: Catalyzes the phosphorylation of D-fructose 6-phosphate to fructose 1,6-bisphosphate by ATP, the first committing step of glycolysis.
  Evidence for the pathway: by sequence model
Step 3 of 4: Pyrophosphate--fructose 6-phosphate 1-phosphotransferase, gene pfp (PFREUD_12040), UniProt P29495, EC 2.7.1.90
  beta-D-fructose 6-phosphate + diphosphate = beta-D-fructose 1,6-bisphosphate + phosphate + H(+) [RHEA:13613] PMID:171261
  Cofactors: Mg(2+)
  Regulation: Non-allosteric.
  Location: Cytoplasm
  Evidence for the pathway: by sequence model
